MNXR165684: steroid 17alpha-monooxygenase

Reaction: reduced [NADPH--hemoprotein reductase] (MNXM1090405) + 17alpha-hydroxyprogesterone (MNXM730450) + O2 (MNXM735438) = oxidized [NADPH--hemoprotein reductase] (MNXM1090406) + acetate (MNXM26) + androst-4-ene-3,17-dione (MNXM730402) + H2O (WATER)
Not balanced or not checked.
EC numbers: 1.14.14.19 (steroid 17alpha-monooxygenase); 1.14.14.32 (17alpha-hydroxyprogesterone deacetylase)

The same reaction in each source database:
- Rhea 14753: 17alpha-hydroxyprogesterone + reduced [NADPH--hemoprotein reductase] + O2 = androst-4-ene-3,17-dione + acetate + oxidized [NADPH--hemoprotein reductase] + H2O + 2 H(+)
